Ortholog: indigoidine synthase
KEGG ortholog K27871
Symbol: bpsA, indC
EC: 4.3.3.9
